Ortholog: Cytomegalovirus tegument protein pp71
KEGG ortholog K22779
Symbol: UL82

[Pathways]
- Human cytomegalovirus infection (map05163)

[Networks]
- Human cytomegalovirus (HCMV) (nt06167)
- CGAS-STING signaling (nt06520)
- HCMV UL82 to cGAS-STING signaling pathway (N00396)
- HCMV pp71 to cell cycle G1/S (N00424)

[Functional classification]
- KEGG Orthology (KO) > Brite Hierarchies > Viral protein families > Viral proteins
- Viral proteins > dsDNA viruses > Human cytomegalovirus (Human herpesvirus 5)

[References]
- Torres L and Tang Q. Immediate-Early (IE) gene regulation of cytomegalovirus: IE1- and pp71-mediated viral strategies against cellular defenses. Virol Sin 29:343-52 (2014) doi:10.1007/s12250-014-3532-9
